# Arrhythmogenic cardiomyopathy with variable ectodermal abnormalities
KEGG disease H02683
Category: Congenital malformation

Arrhythmogenic cardiomyopathy with variable ectodermal abnormalities (ARCME) is a novel autosomal recessive cardio-cutaneous syndrome, characterized by dilated cardiomyopathy associated with mild skin, teeth, and hair abnormalities. It has been reported that mutations in PPP1R13L cause this disease. PPP1R13L encodes iASPP protein that is expressed mainly in epithelial cells of the skin, testes, heart, and stomach.

[Genes]
* PPP1R13L (protein phosphatase 1 regulatory subunit 13 like)

[Classification]
* Human diseases in ICD-11 classification > 11 Diseases of the circulatory system > Diseases of the myocardium or cardiac chambers > BC43  Cardiomyopathy

[Cross-references]
* ICD-11: BC43.Y
* OMIM: 620519

[References]
* Falik-Zaccai TC et al. Sequence variation in PPP1R13L results in a novel form of cardio-cutaneous syndrome. EMBO Mol Med 9:319-336 (2017) doi:10.15252/emmm.201606523
